Regulon: TPP regulon
Species: Trichodesmium erythraeum IMS101
Database: RegPrecise 3
Biological process: Thiamine biosynthesis
Effector: Thiamine pyrophosphate
Regulator family: RF00059
Regulog: TPP - Cyanobacteria
Regulator type: RNA regulatory element
Size: 1 genes in 1 operons
Method: comparative genomics reconstruction; positions are relative to the first gene's start codon

Regulated operons:
- thiC. Element: CCCACTAAGCTAGGG... at -105 (score 69.4). Genes: thiC (Tery_2464): Phosphomethylpyrimidine synthase.
